promysalin biosynthetic gene cluster from Pseudomonas putida (MIBiG BGC0000921)

Organism: Pseudomonas putida (NCBI taxon 303)
Biosynthetic class: other, shikimate-derived; PKS; NRPS, Type I
Locus: GU211010.1, positions 4335-20085. Evidence linking the locus to the compound: Knock-out studies; Heterologous expression
Annotation: completeness complete, quality questionable.

Compounds
promysalin: C26H38N2O6, 474.2730 Da; SMILES O=C(OC(CCCCCC(O)C(N)=O)CCCCCC)C(CC=C1)N1C(C2=C(O)C=CC=C2)=O; bioactivity: antibacterial

Genes, in cluster order
ppgO (ADQ74607.1; 662 aa, - strand): glutamine amidotransferase. role: tailoring (shown by knock-out); domains GATase_7, Asn_synthase
ppgN (ADQ74608.1; 332 aa, - strand): Rieske [2Fe-2S] domain protein. role: tailoring (shown by knock-out)
ppgA (ADQ74609.1; 77 aa, + strand): carrier protein. predicted role: biosynthetic, additional; domain order PP-binding
ppgB (ADQ74610.1; 255 aa, + strand): hypothetical protein
ppgC (ADQ74611.1; 100 aa, + strand): acyl carrier protein. predicted role: biosynthetic, additional; domain order PP-binding
ppgD (ADQ74612.1; 150 aa, + strand): beta-hydroxymyristoyl-acyl carrier protein dehydratase. predicted role: biosynthetic, additional
ppgE (ADQ74613.1; 328 aa, + strand): beta-ketoacyl synthase. predicted role: biosynthetic, additional; domains ketoacyl-synt
ppgF (ADQ74614.1; 330 aa, + strand): Rieske [2Fe-2S] domain protein. role: scaffold biosynthesis
ppgG (ADQ74615.1; 103 aa, + strand): isochorismate-pyruvate lyase. role: scaffold biosynthesis; domains IPL
ppgH (ADQ74616.1; 469 aa, + strand): isochorismate synthase. role: scaffold biosynthesis
ppgI (ADQ74617.1; 280 aa, + strand): metal-dependent hydrolase
ppgJ (ADQ74618.1; 593 aa, + strand): amino acid adenylation protein. role: scaffold biosynthesis; domain order AMP-binding - PCP
ppgK (ADQ74619.1; 398 aa, + strand): beta-ketoacyl synthase. predicted role: biosynthetic, additional; domain order PKS_KS(Iterative-KS)
ppgL (ADQ74620.1; 421 aa, + strand): BAHD family acyl transferase
ppgM (ADQ74621.1; 524 aa, + strand): salicylyl-AMP ligase. role: scaffold biosynthesis (shown by knock-out); domain order AMP-binding

Assembly line
Module 0 on ppgJ (NRPS type1): adenylation selecting proline [Structure-based inference]
Module 1 on ppgK (PKS trans at): ketosynthase

References: PMID 22035801